MNXR138808: R total flux

Reaction: R group 5 Coenzyme A homo sapiens (MNXM4800) = Rtotalcoa c (MNXM4801)
Not balanced or not checked.
Compounds:
- R group 5 Coenzyme A homo sapiens (MNXM4800; biggM:R5coa_hs)
- Rtotalcoa c (MNXM4801; biggM:Rtotalcoa), C22H31N7O17P3S*, charge -4, SMILES [*]C(=O)SCCNC(=O)CCNC(=O)[C@H](O)C(C)(C)COP(=O)([O-])OP(=O)([O-])OC[C@H]1O[C@@H](N2C=NC3=C2N=CN=C3N)[C@H](O)[C@@H]1OP(=O)([O-])[O-]

The same reaction in each source database:
- BiGG RTOT5 (R total flux): Rtotalcoa c = R group 5 Coenzyme A homo sapiens
